Pathway: S-adenosyl-L-methionine biosynthesis
Organism: Shewanella sp. (strain MR-7)

Class: Amino-acid biosynthesis

Sub-pathway: S-adenosyl-L-methionine from L-methionine
Step 1 of 1: S-adenosylmethionine synthase, gene metK (Shewmr7_3251), UniProt Q0HRM1, EC 2.5.1.6
  L-methionine + ATP + H2O = S-adenosyl-L-methionine + phosphate + diphosphate [RHEA:21080]
  Cofactors: Mg(2+), K(+)
  Location: Cytoplasm
  Function: Catalyzes the formation of S-adenosylmethionine (AdoMet) from methionine and ATP. The overall synthetic reaction is composed of two sequential steps, AdoMet formation and the subsequent tripolyphosphate hydrolysis which occurs prior to release of AdoMet from the enzyme.
  Evidence for the pathway: by sequence model
